RHEA:38923: a ubiquinone + Na(+)(in) + NADH + H(+) = a ubiquinol + Na(+)(out) + NAD(+)

Left side:
- a ubiquinone: POLYMER:9565; formula C9H10O4(C5H8)n, charge (0)(0)n; polymer of CHEBI:16389
- Na(+) [sodium(1+)] (inside): CHEBI:29101; formula Na, charge 1; SMILES [Na+]
- NADH [NADH(2−)]: CHEBI:57945; formula C21H27N7O14P2, charge -2; SMILES NC(=O)C1=CN([C@@H]2O[C@H](COP(=O)([O-])OP(=O)([O-])OC[C@H]3O[C@@H](n4cnc5c(N)ncnc54)[C@H](O)[C@@H]3O)[C@@H](O)[C@H]2O)C=CC1
- H(+) [hydron]: CHEBI:15378; formula H, charge 1; SMILES [H+]
Right side:
- a ubiquinol: POLYMER:9566; formula C9H12O4(C5H8)n, charge (0)(0)n; polymer of CHEBI:17976
- Na(+) [sodium(1+)] (outside): CHEBI:29101; formula Na, charge 1; SMILES [Na+]
- NAD(+) [NAD(1−)]: CHEBI:57540; formula C21H26N7O14P2, charge -1; SMILES NC(=O)c1ccc[n+]([C@@H]2O[C@H](COP(=O)([O-])OP(=O)([O-])OC[C@H]3O[C@@H](n4cnc5c(N)ncnc54)[C@H](O)[C@@H]3O)[C@@H](O)[C@H]2O)c1
Status: approved, transport across a membrane, chemically balanced.
Cross-references: MetaCyc TRANS-RXN-214

Literature: PMID:8601449, PMID:19155212
